Pathway figure: Mapk signaling pathway from KEGG
Paper: Genetically selected Marchigian Sardinian alcohol-preferring (msP) rats: an animal model to study the neurobiology of alcoholism. Roberto Ciccocioppo, et al. Addict Biol. ;11(3-4):339-355. PMC3035824, Figure 5
Candidate Homo sapiens genes, from OCR of the figure and alias matching: MAFK, EGFR, CA1, MAX

Caption: Mapk signaling pathway from KEGG. Red shaded genes are differentially expressed in Marchigian Sardinian alcohol-preferring (msP) compared with Wistars
